# proteasome 20S subunit beta 1
Class: enzyme
Family: T1: Proteasome
Genes: human PSMB1; mouse Psmb1; rat Psmb1

Ligands:
compound 3b [PMID: 24946214] (inhibitor, inhibition; pKi 6.6; human; PMID 24946214)